Reaction: alpha-L-arabinopyanose [side 1] = alpha-L-arabinopyanose [side 2]
Mass and charge balanced. Transport between compartments.

The same reaction in each source database:
- ModelSEED: alpha-L-arabinopyranose [outside] = alpha-L-arabinopyranose [inside]

Names: TRANS-RXNAVI-26433.ce.brachyexp.ARABINOSE_ARABINOSE

Source identifiers: ModelSEED rxn29375
MetaNetX MNXR178711
